An enzyme class
Reactions measured:
- NADP+ + Tropine <-> H+ + NADPH + Tropinone
- NADP+ + Pseudotropine <-> H+ + NADPH + Tropinone

EC 1.1.1.236, tropinone reductase II (SABIO-RK enzyme)
Other names: pseudotropine:NADP+ 3-oxidoreductase; tropinone (psi-tropine-forming) reductase; pseudotropine forming tropinone reductase; tropinone reductase (ambiguous); TR-II
Class: Oxidoreductases > Acting on the CH-OH group of donors > With NAD(+) or NADP(+) as acceptor